Protein complexes predicted from mass spectrometry experiments, hu.MAP 3.0, confidence level 6 of 6 (1 is the highest)
Organism: Homo sapiens

Complex 15330.1: TMEM8B, WSCD1, TMEM132E, C1orf54
Complex 15331.1: H1-2, H1-8, LENEP
Complex 15332.1: CBS, FARSB
Complex 15333.1: CTDSP2, CTDSPL, CTDNEP1, MBP, FBXL22, CNEP1R1, CDCA3, CTDSP1
Complex 15334.1: CCS, SOD1, STX2
Complex 15335.1: FAM168B, RBFOX2, RBPMS2, LY6G5B, RBPMS
Complex 15336.1: UBE4B, OR7A5, OR2G6, SLC25A42, UBL7
Complex 15337.1: TSHB, SP3, FNDC8
Complex 15338.1: ABHD2, MORC1, LAMP5, MORC2
Complex 15339.1: PRSS1, PRSS2, FCER1A, PRSS3, DKK2
Complex 15340.1: GAS7, NEFH, TAT, FCHSD1, DBNL
Complex 15341.1: C2CD4B, MACF1, ADAMTS13, FZD3
Complex 15342.1: IMPDH2, ACYP2, IMPDH1, IGFALS, WDR25, QTGAL, MAP4K3, PAQR4, ARRDC2, ANKRD9, SLC25A44, SLC25A39, TRIM6, SLC25A32, SETD4
Complex 15343.1: TBC1D10B, CCDC70
Complex 15344.1: CDK14, CDK5, CCNI, CDK5R1, CCNI2, CABLES1
Complex 15345.1: ZNF195, ZNF718
Complex 15346.1: ABHD2, MBOAT2, MORC1, LAMP5, MORC2
Complex 15347.1: ASPDH, ZNG1F
Complex 15348.1: ARID3C, CELA2A, ARID3B, ARID3A
Complex 15349.1: PRELP, TTC39A, DUOX1, PUF60
